Mechanisms of MDSC accumulation in the AML microenvironment
Immunosuppressive cells in acute myeloid leukemia: mechanisms and therapeutic target. Mengnan Liu, et al. Front Immunol. 2025;16(NA). PMC12325080, F3

The mechanisms of MDSC accumulation in the AML microenvironment. Palmitoylated proteins present on the surface of AML-derived EVs activate TLR2, triggering the Akt/mTOR-dependent induction of MDSCs. Cytarabine-induced TNF-α secretion from AML cells leads to an expansion of MDSCs and enhances their functions and survival by activating IL-6/STAT3 signaling and NFκB pathways. AML cells secrete EVs containing c-myc in a MUC1-dependent manner, which facilitates MDSC proliferation through upregulation of cyclin D2 and E1. There is a hypothesis that the Tim-3/Gal-9 pathway may promote the expansion of MDSCs and their differentiation into TAMs in AML. Schematic figure was drawn by Figdraw (www.figdraw.com)

Possible Homo sapiens genes, matched automatically to the figure's text: TLR2, MUC1, MTOR, IL6, STAT3
